Ortholog: penicillin G amidase
KEGG ortholog K01434
Symbol: pac
EC: 3.5.1.11

## Reactions catalysed
- Penicillin + H2O <=> Carboxylate + 6-Aminopenicillanate (R02170)

## Pathways
- Penicillin and cephalosporin biosynthesis (map00311)
- Biosynthesis of secondary metabolites (map01110)

## Functional classification
- KEGG Orthology (KO) > Brite Hierarchies > Protein families: metabolism > Peptidases and inhibitors
- Enzymes > 3. Hydrolases > 3.5  Acting on carbon-nitrogen bonds, other than peptide bonds > 3.5.1  In linear amides > 3.5.1.11  penicillin amidase
- Peptidases and inhibitors > Serine peptidases > Family S45

## Genes in model organisms
- Pseudomonas aeruginosa PAO1: PA0305, PA1893

## Cross-references
- COG: COG2366
- GO: 0008953

## References
- Schumacher G et al. Penicillin acylase from E. coli: unique gene-protein relation. Nucleic Acids Res 14:5713-27 (1986) PMID:3016663
